Chorismate biosynthesis in Staphylococcus carnosus (strain TM300)

Class: Metabolic intermediate biosynthesis

Sub-pathway: chorismate from D-erythrose 4-phosphate and phosphoenolpyruvate
Step 2 of 7: 3-dehydroquinate synthase, gene aroB (Sca_1099), UniProt B9DNV1, EC 4.2.3.4
  7-phospho-2-dehydro-3-deoxy-D-arabino-heptonate = 3-dehydroquinate + phosphate [RHEA:21968]
  Cofactors: Co(2+), Zn(2+), NAD(+)
  Location: Cytoplasm
  Evidence for the pathway: by sequence model
Step 3 of 7: 3-dehydroquinate dehydratase, gene aroD (Sca_0448), UniProt B9DJG9, EC 4.2.1.10
  3-dehydroquinate = 3-dehydroshikimate + H2O [RHEA:21096]
  Evidence for the pathway: by sequence model
Step 4 of 7: Shikimate dehydrogenase (NADP(+)), gene aroE (Sca_1218), UniProt B9DNI9, EC 1.1.1.25
  shikimate + NADP(+) = 3-dehydroshikimate + NADPH + H(+) [RHEA:17737]
  Evidence for the pathway: by sequence model
Step 6 of 7: 3-phosphoshikimate 1-carboxyvinyltransferase, gene aroA (Sca_1098), UniProt B9DNV0, EC 2.5.1.19
  3-phosphoshikimate + phosphoenolpyruvate => 5-O-(1-carboxyvinyl)-3-phosphoshikimate + phosphate [RHEA:21256]
  Location: Cytoplasm
  Evidence for the pathway: by sequence model
Step 7 of 7: Chorismate synthase, gene aroC (Sca_1100), UniProt B9DNV2, EC 4.2.3.5
  5-O-(1-carboxyvinyl)-3-phosphoshikimate = chorismate + phosphate [RHEA:21020]
  Cofactors: FMNH2
  Evidence for the pathway: by sequence model
